PR:P45481
Mus musculus, iPTMnet

Note: the organism is that of the substrates

Substrates (acetylation sites) (1):
- Gcm1 (glial cells missing homolog 1): K367 (PRO); K406 (PRO); PMID 21558372
